BCL7C: innate immunity interactions
Curated in InnateDB. Organism: Homo sapiens.

APP interacts with BCL7C (physical association). protein array, PMID 21832049